Reaction: H+ + NADPH + 2,4-Pentanedione <-> Unknown + NADP+ (SABIO-RK)

Rattus norvegicus: sepiapterin reductase (EC 1.1.1.153), Spr (P18297). Source: Carbonyl reductase activity of sepiapterin reductase from rat erythrocytes (PMID 3904835).
  H+ + NADPH + 2,4-Pentanedione => NADP+ + Unknown; tissue erythrocyte; rate law Michaelis-Menten; pH 6.4, 25 °C; concentration(NADPH) 0.0001 M, Vmax/Km(2,4-Pentanedione) 0.004 l g^-1 s^-1, Vmax 2.167e-05 ± 1.667e-06 mol s^-1 g^-1, Km(2,4-Pentanedione) 0.00519 ± 1e-05 M